MNXR187332: reaction in the MetaNetX namespace

Reaction: 18-hydroxy candicinolide (MNXM147692) + 2 H(+) (MNXM1) + 2 Reduced-ferredoxins (MNXM681091) + O2 (MNXM735438) = 18-oxo candicinolide (MNXM147694) + 2 Oxidized-ferredoxins (MNXM588581) + 2 H2O (WATER)
Mass and charge balanced.

The same reaction in each source database:
- ModelSEED rxn47217: O2 + 2 H+ + 2 Reduced-ferredoxins + 18-hydroxy candicinolide = 2 H2O + 2 Oxidized-ferredoxins + 18-oxo candicinolide
